Glycan: SGL-I
KEGG glycan G12585
Also called: (2-AEP)3 (Gal)2 (GalNAc)1 (Glc)1 (GlcNAc4Me)1 (Cer)1

Properties:
- Composition: (2-AEP)3 (Gal)2 (GalNAc)1 (Glc)1 (GlcNAc4Me)1 (Cer)1

Comment:
- 2-AEP:2-aminoethylphosphonate

Cross-references:
- GlyTouCan: G96704UM
- JCGGDB: JCGG-STR000592

References:
- Araki S et al. Structure of phosphonoglycosphingolipid containing pyruvylated galactose in nerve fibers of Aplysia kurodai. J Biol Chem 264:19922-7 (1989) PMID:2584202
